Organism: Pseudomonas aeruginosa PAO1
Location: Cytoplasmic
General function: biosynthetic process
Specific function: transferase activity, transferring glycosyl groups

Protein: conserved hypothetical protein (PA4311)